Pathway: fatty acid biosynthesis
Organism: Staphylococcus aureus (strain MRSA252)

Class: Lipid metabolism

Member: Acyl carrier protein, gene acpP (SAR1208), UniProt Q6GHK3
  Location: Cytoplasm
  Function: Carrier of the growing fatty acid chain in fatty acid biosynthesis.
  Evidence for the pathway: by sequence model
Member: Malonyl CoA-acyl carrier protein transacylase, gene fabD (SAR1206), UniProt Q6GHK5, EC 2.3.1.39
  holo-[ACP] + malonyl-CoA = malonyl-[ACP] + CoA [RHEA:41792]
Member: 3-oxoacyl-[acyl-carrier-protein] synthase 2, gene fabF (SAR0947), UniProt Q6GIA3, EC 2.3.1.179
  a fatty acyl-[ACP] + malonyl-[ACP] + H(+) = a 3-oxoacyl-[ACP] + holo-[ACP] + CO2 [RHEA:22836]
  (9Z)-hexadecenoyl-[ACP] + malonyl-[ACP] + H(+) = 3-oxo-(11Z)-octadecenoyl-[ACP] + holo-[ACP] + CO2 [RHEA:55040]
  Function: Involved in the type II fatty acid elongation cycle. Catalyzes the elongation of a wide range of acyl-ACP by the addition of two carbons from malonyl-ACP to an acyl acceptor. Can efficiently catalyze the conversion of palmitoleoyl-ACP (cis-hexadec-9-enoyl-ACP) to cis-vaccenoyl-ACP (cis-octadec-11-enoyl-ACP), an essential step in the thermal regulation of fatty acid composition.
  Evidence for the pathway: by similarity
Member: 3-oxoacyl-[acyl-carrier-protein] reductase FabG, gene fabG (SAR1207), UniProt Q6GHK4, EC 1.1.1.100
  a (3R)-hydroxyacyl-[ACP] + NADP(+) = a 3-oxoacyl-[ACP] + NADPH + H(+) [RHEA:17397]
Member: Beta-ketoacyl-[acyl-carrier-protein] synthase III, gene fabH (SAR0946), UniProt Q6GIA4, EC 2.3.1.180
  malonyl-[ACP] + acetyl-CoA + H(+) = 3-oxobutanoyl-[ACP] + CO2 + CoA [RHEA:12080]
  Location: Cytoplasm
  Function: Catalyzes the condensation reaction of fatty acid synthesis by the addition to an acyl acceptor of two carbons from malonyl-ACP. Catalyzes the first condensation reaction which initiates fatty acid synthesis and may therefore play a role in governing the total rate of fatty acid production. Possesses both acetoacetyl-ACP synthase and acetyl transacylase activities. Its substrate specificity determines the biosynthesis of branched-chain and/or straight-chain of fatty acids.
  Evidence for the pathway: by sequence model
Member: Enoyl-[acyl-carrier-protein] reductase [NADPH] FabI, gene fabI (SAR0978), UniProt Q6GI75, EC 1.3.1.39
  a 2,3-saturated acyl-[ACP] + NADP(+) = a (2E)-enoyl-[ACP] + NADPH + H(+) [RHEA:22564]
